(R)-methylmalonate semialdehyde (Homo sapiens): relations recorded in HumanCyc
Pathway Commons derived these pairs by rule from the database's reactions. Any PMIDs belong to those reactions, and may not test the pair.

(R)-methylmalonate semialdehyde is used to produce (S)-methylmalonate semialdehyde.